MSK1 (SGD:S000005017)
Organism: Saccharomyces cerevisiae S288C
Type: Gene Ontology causal activity model

Annotated activities:
- MSK1 has lysine-tRNA ligase activity [mutant phenotype, sequence alignment: PMID 2016746]
- MSK1 acts in tRNA processing [direct assay: PMID 17560369]
- MSK1 acts in mitochondrial translation [mutant phenotype: PMID 17560369]
Other statements:
- MSK1 (located in mitochondrion) [direct assay: PMID 2016746]
- MSK1 (located in mitochondrion) [high throughput direct assay: PMID 14576278]
- MSK1 (located in mitochondrion) [high throughput direct assay: PMID 16823961]
- MSK1 (located in mitochondrion) [high throughput direct assay: PMID 24769239]